# peroxiredoxin 6
KEGG ortholog K11188
Symbol: PRDX6
EC: 1.11.1.7, 1.11.1.27, 3.1.1.-

Reactions catalysed:
* Methanol + Hydrogen peroxide <=> Formaldehyde + 2 H2O (R00602)
* Coniferyl alcohol <=> Guaiacyl lignin (R02596)
* Sinapyl alcohol <=> Syringyl lignin (R03919)
* 4-Coumaryl alcohol <=> p-Hydroxyphenyl lignin (R04007)
* 5-Hydroxyconiferyl alcohol <=> 5-Hydroxy-guaiacyl lignin (R07443)
* 2 Glutathione + ROOH <=> Glutathione disulfide + H2O + ROH (R12578)

Pathways:
* Glutathione metabolism (map00480)
* Phenylpropanoid biosynthesis (map00940)
* Metabolic pathways (map01100)
* Biosynthesis of secondary metabolites (map01110)

Functional classification:
* Enzymes > 1. Oxidoreductases > 1.11  Acting on a peroxide as acceptor > 1.11.1  Peroxidases > 1.11.1.7  peroxidase
* Enzymes > 1. Oxidoreductases > 1.11  Acting on a peroxide as acceptor > 1.11.1  Peroxidases > 1.11.1.27  glutathione-dependent peroxiredoxin

Genes in model organisms:
* Homo sapiens (human): PRDX6
* Mus musculus (house mouse): Prdx6, Prdx6b
* Drosophila melanogaster (fruit fly): Prx6a
* Caenorhabditis elegans (nematode): prdx-6
* Arabidopsis thaliana (thale cress): PER1
* Rattus norvegicus (rat): Prdx6
* Danio rerio (zebrafish): prdx6
* Oryza sativa japonica (Japanese rice): R1C-Prx, 4344046

Cross-references:
* GO: 0004601 0051920

References:
* Chen JW et al. 1-Cys peroxiredoxin, a bifunctional enzyme with glutathione peroxidase and phospholipase A2 activities. J Biol Chem 275:28421-7 (2000) doi:10.1074/jbc.M005073200
* Kang SW et al. Characterization of a mammalian peroxiredoxin that contains one conserved cysteine. J Biol Chem 273:6303-11 (1998) PMID:9497358
* Manevich Y et al. Activation of the antioxidant enzyme 1-CYS peroxiredoxin requires glutathionylation mediated by heterodimerization with pi GST. Proc Natl Acad Sci U S A 101:3780-5 (2004) doi:10.1073/pnas.0400181101
